Organism: Rattus norvegicus
Specific function: Mediates the endocytosis of plasma glycoproteins to which the terminal sialic acid residue on their complex carbohydrate moieties has been removed. The receptor recognizes terminal galactose and N-acetylgalactosamine units. After ligand binding to the receptor, the resulting complex is internalized and transported to a sorting organelle, where receptor and ligand are disassociated. The receptor then returns to the cell membrane surface.
Domains: Lectin_C (PF00059)

Pathways
Thyroid hormone synthesis (map04918)

Gene Ontology
Biological process: endocytosis; bone mineralization; glycoprotein metabolic process; regulation of protein stability; lipid homeostasis
Cellular component: perinuclear region of cytoplasm; endoplasmic reticulum quality control compartment; integral to membrane
Molecular function: carbohydrate binding

References
PMID 15489334, PMID 8943311, PMID 22673903, PMID 3600647, PMID 3597443, PMID 3234178

Protein: Asialoglycoprotein receptor 2 (gene ASGR2, UniProt P08290, HMDBP14340); also called ASGP-R 2, ASGPR 2, Hepatic lectin R2/3, HL-2, rHL-2